# chitin degradation locus of Serratia marcescens (PUL0531)

Experimentally studied polysaccharide utilization locus (dbCAN-PUL).
Substrate: chitin
Direction: degradation
Organism: Serratia marcescens
Genome: NZ_HG326223.1, 172559-177453
Loci: chbB-chbC-bglA-chbR-chbG
Evidence: clone and expression, enzyme activity assay
PMID: 12618440
CAZyme families: GH1
Paper: Uptake of N,N'-diacetylchitobiose [(GlcNAc)2] via the phosphotransferase system is essential for chitinase production by Serratia marcescens 2170. 12618440, J Bacteriol. 2003 Mar;185(6):1776-82. doi: 10.1128/JB.185.6.1776-1782.2003.

The chiR gene of Serratia marcescens 2170, encoding a LysR-type transcriptional activator, was identified previously as an essential factor for expression of chitinases and a chitin-binding protein, CBP21. To identify other genes that are essential for chitinase production, transposon mutagenesis with mini-Tn5Km1 was carried out, and 25 mutants that were unable to produce chitinases and CBP21 were obtained. Analysis of the mutated gene of one of the mutants, N22, revealed the presence of a pts operon in this bacterium, and a mutation was found in ptsI in the operon. In addition to its inability to produce chitinase, N22 did not grow well on N-acetyl-D-glucosamine (GlcNAc), (GlcNAc)(2), and some other carbon sources, most of which were phosphotransferase system (PTS) sugars. Thus, the inability to produce chitinase was assumed to be caused by the defect in uptake of (GlcNAc)(2) via the PTS, considering that (GlcNAc)(2) is the minimal substrate for chitinase induction and the major product of chitin hydrolysis by chitinases of this bacterium. To confirm this assumption, the chb operon, encoding the (GlcNAc)(2)-specific enzyme II permease, was cloned by reference to its Escherichia coli counterpart, and the Serratia chb operon was shown to comprise chbB, chbC, bglA, chbR, and chbG. Disruption of chbC drastically reduced production of chitinases and CBP21 and impaired growth on colloidal chitin. These results indicate that uptake of (GlcNAc)(2) is mediated by the PTS and that the (GlcNAc)(2)-specific enzyme II permease constitutes its major pathway. Since (GlcNAc)(2) uptake is essential for induction of chitinases and CBP21 production, (GlcNAc)(2) appears to be the key molecule in recognition and utilization of chitin by S. marcescens.

Genes in order:

SMDB11_RS00720, 1-318 (+): transporter, TC 4.A.3.2.5
SMDB11_RS00725 (chbC), 331-1692 (+): transporter, TC 4.A.3.2.5
SMDB11_RS00730, 1736-3121 (+): CAZyme, GH1
SMDB11_RS00735 (chbR), 3137-3985 (+): transcription factor, HTH_AraC,HTH_AraC,DBD-SUPERFAMILY + 0035607
SMDB11_RS00740 (chbG), 4134-4895 (+): chitin disaccharide deacetylase